MNXR180456: Phosphoserine Phosphatase

Reaction: O-phospho-L-serine (MNXM1094062) + H2O (WATER) = Chlorplastic Serine (MNXM499385) + phosphate (MNXM9)
Not balanced or not checked.
Compounds:
- O-phospho-L-serine (MNXM1094062; chebi:57524), C3H6NO6P, charge -2, SMILES [NH3+][C@@H](COP(=O)([O-])[O-])C(=O)[O-]
- H2O (WATER; mnx:WATER), H2O, charge 0, SMILES [H]O[H]
- Chlorplastic Serine (MNXM499385; seedM:cpd30008)
- phosphate (MNXM9; chebi:43474), HO4P, charge -2, SMILES [H]OP(=O)([O-])[O-]
EC numbers: 3.1.3.3 (phosphoserine phosphatase)

The same reaction in each source database:
- ModelSEED rxn33954 (Phosphoserine Phosphatase; JM_Cre_287): H2O + phosphoserine = Phosphate + Chlorplastic Serine
